# Congenital arthrogryposis with anterior horn cell disease
KEGG disease H01030
Category: Congenital malformation

Congenital arthrogryposis with anterior horn cell disease (CAAHD), formerly known as lethal arthrogryposis with anterior horn cell disease (LAAHD), is a condition with fetal akinesia deformation sequence (FADS), multiple contractures and facial anomalies. Motor neuron loss is also present in patients with CAAHD.

Genes:
  GLE1 (GLE1 RNA export mediator)

Classification:
  Human diseases in ICD-11 classification > 20 Developmental anomalies > Multiple developmental anomalies or syndromes > LD2F  Syndromes with multiple structural anomalies, without predominant body system involvement

Comment:
  Lethal congenital contracture syndrome 1 (LCCS1, H00865) is an allelic disorder of LAAHD.

Cross-references:
  ICD-11: LD2F.1Y
  MeSH: C567502
  OMIM: 611890

References:
  Vuopala K et al. Lethal arthrogryposis with anterior horn cell disease. Hum Pathol 26:12-9 (1995) PMID:7821908
  Nousiainen HO et al. Mutations in mRNA export mediator GLE1 result in a fetal motoneuron disease. Nat Genet 40:155-7 (2008) doi:10.1038/ng.2007.65
